An enzyme

[Reaction]
- L-cysteine + H2O = sulfide + NH3 + pyruvate (overall reaction)
- (1a) L-cysteine = 2-aminoprop-2-enoate + sulfide
- (1b) 2-aminoprop-2-enoate = 2-iminopropanoate (spontaneous)
- (1c) 2-iminopropanoate + H2O = pyruvate + NH3 (spontaneous)

[Reactions in KEGG]
- L-Cysteine + H2O <=> Hydrogen sulfide + Pyruvate + Ammonia (R00782)

[Substrates]
- L-cysteine; H2O; 2-aminoprop-2-enoate; 2-iminopropanoate

[Products]
- sulfide; NH3; pyruvate; 2-aminoprop-2-enoate; 2-iminopropanoate

[Pathways]
- Cysteine and methionine metabolism (map00270)
- Metabolic pathways (map01100)

Name of this enzyme: L-cysteine desulfidase
EC 4.4.1.28
Class: Lyases > Carbon-sulfur lyases > Carbon-sulfur lyases (only sub-subclass identified to date)
Systematic name: L-cysteine sulfide-lyase (deaminating; pyruvate-forming)
Also called: L-cysteine desulfhydrase

[Comment]
- The enzyme from the archaeon Methanocaldococcus jannaschii contains a [4Fe-4S] cluster and is specific for L-cysteine (cf. EC 4.4.1.1, cystathionine gamma-lyase). It cleaves a carbon-sulfur bond releasing sulfide and the unstable enamine product 2-aminoprop-2-enoate that tautomerizes to an imine form, which undergoes a hydrolytic deamination to form pyruvate and ammonia. The same reaction can also be catalysed by some pyridoxal-phosphate proteins (cf. EC 4.4.1.1, cystathionine gamma-lyase).

[Orthologs]
- L-cysteine desulfidase (cds1, K28981)
- L-cysteine desulfidase (K20021)
- L-cysteine desulfhydrase (LCD, K22207): Arabidopsis LCD, AT5G26600

[History]
- EC 4.4.1.28 created 2014

[References]
- Tchong SI et al. L-cysteine desulfidase: an [4Fe-4S] enzyme isolated from Methanocaldococcus jannaschii that catalyzes the breakdown of L-cysteine into pyruvate, ammonia, and sulfide. Biochemistry 44:1659-70 (2005) PMID:15683250
